Predicted human protein complexes, hu.MAP 2.0, confidence level 2 of 5 (1 is the highest)

Complex 02818: H2BC17, H2BC5, H2AX
Complex 02819: PAPSS1, PAPSS2
Complex 02822: PER1, CRY1, CRY2
Complex 02824: SULT1A2, SULT1A4, SULT1A1
Complex 02840: PTPRN2, PTPRN
Complex 02845: PON3, PON1
Complex 02850: CD244, POMT2
Complex 02853: CACNB3, CACNB2, CACNB1
Complex 02858: GOLGA7, MAN1A1, ZDHHC5, ZDHHC8, CLDND1
Complex 02864: CHCHD4, AIFM1
Complex 02866: BCKDHB, PPM1K, DBT
Complex 02867: PRPSAP2, PRPS1L1, PRPS1, PRPS2
Complex 02869: ITGB3BP, CENPO, CENPP, CENPU, CENPQ
Complex 02876: PEBP1, GLRX
Complex 02877: MYO1D, DTD2
Complex 02878: CFAP410, NEK1
Complex 02879: STRADB, CAB39
Complex 02884: SUPT20H, YEATS2, TADA2A, TADA2B, SUPT7L, KAT2A, SGF29, TAF6L, TADA3, MBIP, ZZZ3
Complex 02885: TMED10, TMED3, TMED9, TMED4, TMED1, TMED2, TMED5
Complex 02889: SNAI1, SCRT1, EGR2
Complex 02903: LIPH, TTMP
Complex 02910: HARBI1, NAIF1
Complex 02911: MRTO4, RPF2, RRS1
Complex 02916: FAM9A, GOPC
Complex 02925: DHRSX, ZBED1
Complex 02935: STN1, TEN1
Complex 02945: MICALL1, SH3KBP1, STAP1, RTKN2, MDC1
Complex 02947: SARS1, GMPR
Complex 02948: TFDP3, E2F3
Complex 02953: TOMM40L, TOMM22
Complex 02962: CREB5, JUN
Complex 02972: BPIFB3, BPIFA1
Complex 02976: PTP4A1, PTP4A2
Complex 02977: MAPKAPK5, MAPK6
Complex 02978: ERBIN, AZU1
Complex 03007: PACSIN1, COBLL1
Complex 03013: CEP72, MIB1
Complex 03015: LGALS9C, LGALS9B, LGALS9, DAG1, PBK
Complex 03016: TARBP2, DICER1
Complex 03020: RGPD5;RGPD6, RANGAP1, RANBP2